MNXR170155: reaction in the MetaNetX namespace

Reaction: 3alpha,7beta-dihydroxy-12-oxo-5beta-cholan-24-oate (MNXM13379) + NADP(+) (MNXM5) = H(+) (MNXM1) + 7,12-dioxo-lithocholate (MNXM484591) + NADPH (MNXM738702)
Mass and charge balanced.
Compounds:
- 3alpha,7beta-dihydroxy-12-oxo-5beta-cholan-24-oate (MNXM13379; chebi:137886), C24H37O5, charge -1, SMILES C[C@H](CCC(=O)[O-])[C@H]1CC[C@H]2[C@@H]3[C@@H](O)C[C@@H]4C[C@H](O)CC[C@]4(C)[C@H]3CC(=O)[C@]12C
- NADP(+) (MNXM5; chebi:58349), C21H25N7O17P3, charge -3, SMILES NC(=O)C1=CC=C[N+]([C@@H]2O[C@H](COP(=O)([O-])OP(=O)([O-])OC[C@H]3O[C@@H](N4C=NC5=C4N=CN=C5N)[C@H](OP(=O)([O-])[O-])[C@@H]3O)[C@@H](O)[C@H]2O)=C1
- H(+) (MNXM1; mnx:PROTON), H, charge 1, SMILES [H+]
- 7,12-dioxo-lithocholate (MNXM484591; chebi:137789), C24H35O5, charge -1, SMILES C[C@H](CCC(=O)[O-])[C@H]1CC[C@H]2[C@@H]3C(=O)C[C@@H]4C[C@H](O)CC[C@]4(C)[C@H]3CC(=O)[C@]12C
- NADPH (MNXM738702; chebi:57783), C21H26N7O17P3, charge -4, SMILES NC(=O)C1=CN([C@@H]2O[C@H](COP(=O)([O-])OP(=O)([O-])OC[C@H]3O[C@@H](N4C=NC5=C4N=CN=C5N)[C@H](OP(=O)([O-])[O-])[C@@H]3O)[C@@H](O)[C@H]2O)C=CC1

The same reaction in each source database:
- Rhea 53864: 3alpha,7beta-dihydroxy-12-oxo-5beta-cholan-24-oate + NADP(+) = 7,12-dioxo-lithocholate + NADPH + H(+)
